Fst (MGI:MGI:95586)
GO-CAM causal activity model. Organism: Mus musculus.

Annotated activities:
- Fst acts causally upstream of or within BMP signaling pathway (occurs in ameloblast; occurs in lower jaw incisor epithelium) [genetic interaction: PMID 15525533]
- Fst acts causally upstream of or within odontogenesis of dentin-containing tooth [mutant phenotype: PMID 15525533]
- Fst acts causally upstream of or within pattern specification process (occurs in lower jaw incisor epithelium) [mutant phenotype: PMID 15525533]
- Fst acts causally upstream of or within female gonad development (results in development of ovary) [mutant phenotype: PMID 15162500]
- Fst acts causally upstream of or within gamete generation [genetic interaction: PMID 15162500]
- Fst acts causally upstream of or within hair follicle morphogenesis [mutant phenotype: PMID 12514121]
- Fst acts causally upstream of or within skeletal system development [genetic interaction: PMID 24019467]
- Fst acts causally upstream of or within keratinocyte proliferation (occurs in hair follicle; acts on population of keratinocyte) [mutant phenotype: PMID 12514121]
- Fst acts causally upstream of or within positive regulation of hair follicle development [sequence orthology: PMID 12514121]
- Fst acts causally upstream of or within negative regulation of cell differentiation (occurs in lower jaw incisor epithelium) [mutant phenotype: PMID 15525533]
Other statements:
- Fst (located in cytoplasm) [direct assay: PMID 20032047]
- Fst (located in nucleus) [direct assay: PMID 20032047]